Pathway: xylan degradation
Organism: Botrytis cinerea (Noble rot fungus) (Botryotinia fuckeliana)

Class: Glycan degradation

Member: Endo-1,4-beta-xylanase 11A, gene xyn11A, UniProt Q2LMP0, EC 3.2.1.8
  Endohydrolysis of (1->4)-beta-D-xylosidic linkages in xylans.
  Location: Secreted
  Function: Endo-1,4-beta-xylanase involved in the hydrolysis of xylan, a major structural heterogeneous polysaccharide found in plant biomass representing the second most abundant polysaccharide in the biosphere, after cellulose. Required for planr infection and the appearance of secondary lesions.
